polyketide synthase 7
KEGG ortholog K12434
Symbol: pks7

[Functional classification]
  KEGG Orthology (KO) > Brite Hierarchies > Protein families: metabolism > Lipid biosynthesis proteins
  Lipid biosynthesis proteins > Others > Multifunctional type

[Genes in model organisms]
  Mycobacterium tuberculosis H37Rv: pks7

[Cross-references]
  COG: COG3321
